MNXR133839: acetate--CoA ligase

Reaction: diphosphate + 3-Bromopropanoyl-CoA + AMP = 3-Bromopropanoic acid + ATP + CoA
Not balanced or not checked.
Compounds:
- diphosphate (MNXM11; chebi:33019), HO7P2, charge -3, SMILES [H]OP(=O)([O-])OP(=O)([O-])[O-]
- 3-Bromopropanoyl-CoA (MNXM166135; sabiorkM:23438)
- AMP (MNXM728294; chebi:456215), C10H12N5O7P, charge -2, SMILES NC1=NC=NC2=C1N=CN2[C@@H]1O[C@H](COP(=O)([O-])[O-])[C@@H](O)[C@H]1O
- 3-Bromopropanoic acid (MNXM166134; sabiorkM:23473), C3H5BrO2, charge 0, SMILES O=C(O)CCBr
- ATP (MNXM3; chebi:30616), C10H12N5O13P3, charge -4, SMILES NC1=NC=NC2=C1N=CN2[C@@H]1O[C@H](COP(=O)([O-])OP(=O)([O-])OP(=O)([O-])[O-])[C@@H](O)[C@H]1O
- CoA (MNXM727276; chebi:57287), C21H32N7O16P3S, charge -4, SMILES CC(C)(COP(=O)([O-])OP(=O)([O-])OC[C@H]1O[C@@H](N2C=NC3=C2N=CN=C3N)[C@H](O)[C@@H]1OP(=O)([O-])[O-])[C@@H](O)C(=O)NCCC(=O)NCCS
EC numbers: 6.2.1.1 (acetate--CoA ligase)

The same reaction in each source database:
- SABIO-RK 9606: ATP + Coenzyme A + 3-Bromopropanoic acid = Diphosphate + AMP + 3-Bromopropanoyl-CoA
